PKN1 (Homo sapiens): relations recorded in HumanCyc
The pairs below are inferred automatically from reactions and complexes. Any citations are for those, not for the pair itself.

PKN1 catalyses a step that follows the step catalysed by OGA [PMID 11788610].